Curated chemical-gene interactions, Comparative Toxicogenomics Database
Organism: Rattus norvegicus

The compound results in decreased expression of mRNA:
- Abcb11, Abcc2, Nr1h4, Slc10a1, SLCO1A2 (PMID 27090119)
- Gck, Pdx1, Slc2a2 (PMID 19438972)
- G6pc1 (PMID 19664596)
- Hsd3b1 (PMID 16020477)
- Mpst (PMID 35577173)

The compound results in decreased phosphorylation of protein:
- Eif4ebp1, Rps6kb1 (PMID 28041982)
- Mapk1, Mapk3 (PMID 16020477)
- Mtor (PMID 27363783)

The compound results in decreased expression of protein:
- Gck, Pdx1, Slc2a2 (PMID 19438972)
- Hsd3b1 (PMID 16020477)
- Nr1h4 (PMID 27090119)

The compound results in increased activity of protein:
- Casp3, Casp9 (PMID 16469385)
- Prkaa1 (PMID 12519745)
- Prkcz (PMID 11978788)

The compound results in increased phosphorylation of protein:
- Acaca, Prkaa1 (PMID 16020477)
- Rps6kb1 (PMID 15342961)

The compound results in increased expression of mRNA:
- Nrf1, Ppargc1a (PMID 20438809)

The compound results in increased expression of protein:
- Becn1 (PMID 28041982)

The compound results in increased localization of protein:
- Slc2a4 (PMID 11978788)

Interactions in context:
- the compound inhibits the reaction [Phenylephrine results in decreased expression of ACADM mRNA] (PMID 19699196)
- the compound inhibits the reaction [Palmitic Acid results in decreased expression of ADIPOQ mRNA] (PMID 25108154)
- the compound inhibits the reaction [Palmitic Acid results in decreased expression of ARG1 mRNA] (PMID 25108154)
- the compound promotes the reaction [4-nonylphenol results in increased expression of BECN1 protein] (PMID 28041982)
- the compound inhibits the reaction [Palmitic Acid results in increased expression of CCL2 mRNA] (PMID 25108154)
- the compound inhibits the reaction [Colforsin results in increased activity of CFTR protein] (PMID 12519745)
- the compound inhibits the reaction [Phenylephrine results in decreased expression of CPT1B mRNA] (PMID 19699196)
- the compound inhibits the reaction [Phenylephrine results in decreased expression of CPT1B protein] (PMID 19699196)
- the compound inhibits the reaction [Cadmium Chloride results in increased expression of CYBA protein] (PMID 21195169)
- the compound inhibits the reaction [Cadmium Chloride results in increased expression of CYBB protein] (PMID 21195169)
- the compound promotes the reaction [NR1I3 protein results in increased expression of CYP2B10 mRNA] (PMID 22815988)
- PRKAA2 protein promotes the reaction [the compound promotes the reaction [NR1I3 protein results in increased expression of CYP2B10 mRNA]] (PMID 22815988)
- the compound inhibits the reaction [Cadmium Chloride results in increased phosphorylation of EIF4EBP1 protein] (PMID 21195169)
- the compound inhibits the reaction [FSHB protein results in increased phosphorylation of MAPK3 protein] (PMID 16020477)
- the compound inhibits the reaction [[IGF1 protein co-treated with FSHB protein] results in increased phosphorylation of MAPK1 protein] (PMID 16020477)
- the compound inhibits the reaction [[IGF1 protein co-treated with FSHB protein] results in increased phosphorylation of MAPK3 protein] (PMID 16020477)
- GRB2 protein affects the reaction [the compound results in increased activity of PRKCZ protein] (PMID 11978788)
- the compound inhibits the reaction [IGF1 protein results in increased phosphorylation of MAPK1 protein] (PMID 16020477)
- the compound inhibits the reaction [Palmitic Acid results in increased expression of IL6 mRNA] (PMID 25108154)
- MAPK3 protein affects the reaction [the compound results in increased uptake of Deoxyglucose] (PMID 11978788)
- PTK2B protein affects the reaction [the compound results in increased activity of MAPK3 protein] (PMID 11978788)
- the compound inhibits the reaction [Acetaminophen results in decreased expression of MFN1 protein] (PMID 27792760)
- the compound inhibits the reaction [Diclofenac results in decreased expression of MFN1 protein] (PMID 27792760)
- the compound inhibits the reaction [Acetaminophen results in decreased expression of MFN2 protein] (PMID 27792760)
- the compound inhibits the reaction [Diclofenac results in decreased expression of MFN2 protein] (PMID 27792760)
- the compound promotes the reaction [4-nonylphenol results in decreased phosphorylation of MTOR protein] (PMID 28041982)
- the compound inhibits the reaction [Cadmium Chloride results in increased expression of NCF1 protein] (PMID 21195169)
- the compound inhibits the reaction [Cadmium Chloride results in increased expression of NCF2 protein] (PMID 21195169)
- the compound inhibits the reaction [Cadmium Chloride results in increased expression of NCF4 protein] (PMID 21195169)
- the compound inhibits the reaction [Palmitic Acid results in increased expression of NOS2 mRNA] (PMID 25108154)
- the compound inhibits the reaction [Palmitic Acid inhibits the reaction [Acetylcholine results in increased phosphorylation of NOS3 protein]] (PMID 25108154)
- the compound inhibits the reaction [Phenobarbital results in increased localization of and results in increased activity of NR1I3 protein] (PMID 20686344)
- dorsomorphin inhibits the reaction [the compound results in increased expression of NRF1 mRNA] (PMID 20438809)
- the compound inhibits the reaction [Acetaminophen results in decreased expression of OPA1 protein] (PMID 27792760)
- the compound inhibits the reaction [Diclofenac results in decreased expression of OPA1 protein] (PMID 27792760)
- the compound inhibits the reaction [Phenylephrine results in decreased expression of PPARA mRNA] (PMID 19699196)
- the compound inhibits the reaction [Phenylephrine results in decreased expression of PPARA protein] (PMID 19699196)
- the compound inhibits the reaction [Palmitic Acid results in decreased expression of PPARG mRNA] (PMID 25108154)
- dorsomorphin inhibits the reaction [the compound results in increased expression of PPARGC1A mRNA] (PMID 20438809)
- the compound inhibits the reaction [Cadmium Chloride results in decreased phosphorylation of PRKAA1 protein] (PMID 21195169)
- the compound inhibits the reaction [Sodium Chloride, Dietary results in decreased phosphorylation of and results in decreased activity of PRKAA1 protein] (PMID 20349193)
- the compound inhibits the reaction [Sodium Chloride, Dietary results in increased expression of PRKAA1 mRNA] (PMID 20349193)
- [the compound results in increased phosphorylation of PRKAA1 protein] which results in decreased secretion of Progesterone (PMID 16020477)
- 1-Butanol inhibits the reaction [the compound results in increased activity of PRKCZ protein] (PMID 11978788)
- 2-(2-amino-3-methoxyphenyl)-4H-1-benzopyran-4-one inhibits the reaction [the compound results in increased activity of PRKCZ protein] (PMID 11978788)
- Genistein inhibits the reaction [the compound results in increased activity of PRKCZ protein] (PMID 11978788)
- PTK2B protein affects the reaction [the compound results in increased activity of PRKCZ protein] (PMID 11978788)
- the compound results in increased phosphorylation of and results in increased activity of PTK2B protein (PMID 11978788)
- the compound inhibits the reaction [Cadmium Chloride results in increased expression of RAC1 protein] (PMID 21195169)
- RAF1 protein affects the reaction [the compound results in increased uptake of Deoxyglucose] (PMID 11978788)
- the compound inhibits the reaction [Palmitic Acid results in increased phosphorylation of RELA protein] (PMID 25108154)
- dorsomorphin inhibits the reaction [the compound inhibits the reaction [Palmitic Acid results in increased phosphorylation of RELA protein]] (PMID 25108154)
- Niacinamide inhibits the reaction [the compound inhibits the reaction [Palmitic Acid results in increased phosphorylation of RELA protein]] (PMID 25108154)
- the compound inhibits the reaction [Cadmium Chloride results in increased phosphorylation of RPS6KB1 protein] (PMID 21195169)
- naringin inhibits the reaction [the compound results in increased phosphorylation of RPS6KB1 protein] (PMID 15342961)
- [Niacinamide results in decreased activity of SIRT1 protein] which results in decreased susceptibility to the compound (PMID 25108154)
- 1-Butanol inhibits the reaction [the compound results in increased localization of SLC2A4 protein] (PMID 11978788)
- Genistein inhibits the reaction [the compound results in increased localization of SLC2A4 protein] (PMID 11978788)
- U 0126 inhibits the reaction [the compound results in increased localization of SLC2A4 protein] (PMID 11978788)
- Wortmannin inhibits the reaction [the compound results in increased localization of SLC2A4 protein] (PMID 11978788)
- the compound inhibits the reaction [Palmitic Acid results in increased expression of TNF mRNA] (PMID 25108154)
- the compound inhibits the reaction [Indican results in decreased expression of UCP2 mRNA] (PMID 25703824)

Effects on cell and tissue processes:
- [the compound results in increased positive regulation of peptidyl-threonine phosphorylation] which results in increased AMP-activated protein kinase activity, in Muscle Fibers, Skeletal, Cell Line, Transformed (PMID 35577173)
- the compound results in decreased autophagy, in Hepatocytes, Cells, Cultured (PMID 16990266)
- the compound inhibits the reaction [Bupivacaine results in increased cell death], in Schwann Cells, Cell Line (PMID 20448244)
- the compound promotes the reaction [Paraquat results in increased cell death], in Dopaminergic Neurons, Cell Line, Transformed (PMID 27324791)
- Tubercidin analog inhibits the reaction [the compound inhibits the reaction [Bupivacaine results in increased cell death]], in Schwann Cells, Cell Line (PMID 20448244)
- the compound results in decreased glycolytic process, in Hepatocytes, Cells, Cultured (PMID 16990266)
- the compound inhibits the reaction [Acetaminophen results in increased negative regulation of ATP biosynthetic process], in Liver, Hepatocytes (PMID 27792760)
- the compound inhibits the reaction [Diclofenac results in increased negative regulation of ATP biosynthetic process], in Liver, Hepatocytes (PMID 27792760)
- the compound inhibits the reaction [Palmitic Acid affects negative regulation of cAMP-dependent protein kinase activity], in Adipose Tissue (PMID 25108154)
- dorsomorphin inhibits the reaction [the compound inhibits the reaction [Palmitic Acid affects negative regulation of cAMP-dependent protein kinase activity]], in Adipose Tissue (PMID 25108154)
- [Niacinamide results in decreased activity of SIRT1 protein] inhibits the reaction [the compound inhibits the reaction [Palmitic Acid affects negative regulation of cAMP-dependent protein kinase activity]], in Adipose Tissue (PMID 25108154)
- the compound inhibits the reaction [Acetaminophen results in increased negative regulation of mitochondrial fusion], in Liver, Hepatocytes, Mitochondria, Liver (PMID 27792760)
- the compound inhibits the reaction [Diclofenac results in increased negative regulation of mitochondrial fusion], in Liver, Hepatocytes, Mitochondria, Liver (PMID 27792760)
- the compound inhibits the reaction [Acetaminophen results in increased negative regulation of mitochondrial membrane potential], in Liver, Hepatocytes, Mitochondria, Liver (PMID 27792760)
- the compound inhibits the reaction [Diclofenac results in increased negative regulation of mitochondrial membrane potential], in Liver, Hepatocytes, Mitochondria, Liver (PMID 27792760)
- the compound promotes the reaction [4-nonylphenol results in increased negative regulation of TOR signaling], in Sertoli Cells, Cells, Cultured (PMID 28041982)
- the compound results in increased negative regulation of TOR signaling, in Sertoli Cells, Cells, Cultured (PMID 28041982)
- the compound promotes the reaction [4-nonylphenol results in increased positive regulation of autophagosome assembly], in Sertoli Cells, Cells, Cultured (PMID 28041982)
- the compound inhibits the reaction [Acetaminophen results in increased positive regulation of cell death], in Liver, Hepatocytes (PMID 27792760)
- the compound inhibits the reaction [Diclofenac results in increased positive regulation of cell death], in Liver, Hepatocytes (PMID 27792760)
- the compound inhibits the reaction [[Glucose results in increased positive regulation of insulin secretion involved in cellular response to glucose stimulus] which results in increased secretion of INS1 protein], in Insulin-Secreting Cells, Cell Line, Tumor (PMID 19438972)
- [the compound co-treated with Acetaminophen] results in increased positive regulation of mitophagy, in Liver, Hepatocytes, Mitochondria, Liver (PMID 27792760)
- the compound results in increased positive regulation of mitophagy, in Liver, Hepatocytes, Mitochondria, Liver (PMID 27792760)
- the compound results in increased positive regulation of peptidyl-threonine phosphorylation, in Muscle Fibers, Skeletal, Cell Line, Transformed (PMID 35577173)
- the compound promotes the reaction [4-nonylphenol promotes the reaction [Adenosine Monophosphate results in increased positive regulation of protein serine/threonine kinase activity]], in Sertoli Cells, Cells, Cultured (PMID 28041982)
- the compound results in increased positive regulation of protein serine/threonine kinase activity, in Myoblasts, Cardiac, Cell Line (PMID 18850225)
- the compound results in increased positive regulation of protein serine/threonine kinase activity, in Hepatic Stellate Cells, Cell Line (PMID 27363783)
- the compound inhibits the reaction [Acetaminophen affects regulation of cell morphogenesis], in Liver, Hepatocytes (PMID 27792760)
- the compound inhibits the reaction [Diclofenac affects regulation of cell morphogenesis], in Liver, Hepatocytes (PMID 27792760)
- the compound inhibits the reaction [Acetaminophen affects regulation of establishment of cell polarity regulating cell shape], in Liver, Hepatocytes (PMID 27792760)
- the compound inhibits the reaction [Diclofenac affects regulation of establishment of cell polarity regulating cell shape], in Liver, Hepatocytes (PMID 27792760)
- the compound inhibits the reaction [Palmitic Acid inhibits the reaction [Acetylcholine affects vasodilation]], in Adipose Tissue, Aorta, Thoracic (PMID 25108154)
- the compound promotes the reaction [Acetylcholine affects vasodilation], in Adipose Tissue, Aorta, Thoracic (PMID 25108154)
- dorsomorphin inhibits the reaction [the compound promotes the reaction [Acetylcholine affects vasodilation]], in Adipose Tissue, Aorta, Thoracic (PMID 25108154)
- Niacinamide inhibits the reaction [the compound promotes the reaction [Acetylcholine affects vasodilation]], in Adipose Tissue, Aorta, Thoracic (PMID 25108154)

Compound: AICA ribonucleotide (MeSH C031143)
